Matrix metalloproteinase-26 (gene MMP26, UniProt Q9NRE1, HMDBP07811, locus 11p15); also called Endometase, MMP-26, Matrilysin-2

Organism: Homo sapiens
EC: 3.4.24.-
Location: Secreted; extracellular space; extracellular matrix
General function: Involved in metalloendopeptidase activity
Specific function: May hydrolyze collagen type IV, fibronectin, fibrinogen, beta-casein, type I gelatin and alpha-1 proteinase inhibitor. Is also able to activates progelatinase B
Domains: Peptidase_M10 (PF00413)

Associated metabolites
Calcium; Marimastat (PMID 10852638, 10669951)

Gene Ontology
Component: extracellular matrix; extracellular region part
Function: metalloendopeptidase activity; endopeptidase activity; metallopeptidase activity; peptidase activity, acting on l-amino acid peptides; peptidase activity; ion binding; zinc ion binding; transition metal ion binding; hydrolase activity; catalytic activity; binding; metal ion binding; cation binding
Process: macromolecule metabolic process; metabolic process; protein metabolic process; proteolysis

References
PMID 15489334, PMID 10824119, PMID 10987280, PMID 10801841, PMID 11389678